MNXR181798: aldehyde dehydrogenase [NAD(P)+]

Reaction: pentanoate + NADPH = NADP(+) + (E)-2-pentenal + H2O
Not balanced or not checked.
EC numbers: 1.2.1.5 (aldehyde dehydrogenase [NAD(P)(+)])

The same reaction in each source database:
- ModelSEED rxn36481 (aldehyde dehydrogenase [NAD(P)+]; ALDEHYDE-DEHYDROGENASE-NADORNOP+-RXN.c.metaexp.CPD-13228_NADP_NADPH_VALERATE; ALDH; aldehyde:NAD(P)+ oxidoreductase): H2O + NADP + (E)-2-penten-1-al = NADPH + Valerate
